MNXR180920: UDP-arabinose:hydroxyproline 1,4-beta-L-arabinosyltransferase

Reaction: UDP + Hyp(4-b1)Ara = UDP-beta-L-arabinopyranose + trans-4-hydroxy-L-proline
Not balanced or not checked.
Compounds:
- UDP (MNXM1102128; chebi:58223), C9H11N2O12P2, charge -3, SMILES O=C1C=CN([C@@H]2O[C@H](COP(=O)([O-])OP(=O)([O-])[O-])[C@@H](O)[C@H]2O)C(=O)N1
- Hyp(4-b1)Ara (MNXM147484; biggM:4hproara)
- UDP-beta-L-arabinopyranose (MNXM1108369; chebi:61457), C14H20N2O16P2, charge -2, SMILES O=C1C=CN([C@@H]2O[C@H](COP(=O)([O-])OP(=O)([O-])O[C@H]3OC[C@H](O)[C@H](O)[C@H]3O)[C@@H](O)[C@H]2O)C(=O)N1
- trans-4-hydroxy-L-proline (MNXM736064; chebi:58375), C5H9NO3, charge 0, SMILES O=C([O-])[C@@H]1C[C@@H](O)C[NH2+]1

The same reaction in each source database:
- ModelSEED rxn35339 (UDP-arabinose:hydroxyproline 1,4-beta-L-arabinosyltransferase; R_B4ARAT): UDP-L-arabinose + trans-4-Hydroxy-L-proline = UDP + Hyp(4-b1)Ara
